# Cad87A
Organism: Drosophila melanogaster
Protein name: Cadherin-87A

Receptors in cell-cell communication lists:
1. Cad87A (Cadherin-87A): listed by FlyPhoneDB2; other; high rank; annotation